Pathway figure: The metabolic roles of the endosymbiotic organelles of Toxoplasma and Plasmodium spp.
Paper: The metabolic roles of the endosymbiotic organelles of Toxoplasma and Plasmodium spp. Lilach Sheiner, et al. Curr Opin Microbiol. ;16(4):452-458. PMC3767399, Figure 4
Text mining of the figure suggests these Homo sapiens genes: UROS, CPO, UROD, FECH

Caption: The acquisition of photosynthesis and then its subsequent loss resulted in shifts as to which compartment was the main user of tetrapyrroles in the cell, and with it the location of principal responsibility for synthesis. The resulting pathway is distributed between the mitochondrion (orange), cytosol (gray) and apicoplast (red). Similarly, the enzymes involved are of different origins within the original endosymbiont []: either the red-algal plastid (pink) or cytoplasm (gray).
